TRNA-queuosine biosynthesis in Acinetobacter baumannii (strain AYE)

Class: tRNA modification

Member: S-adenosylmethionine:tRNA ribosyltransferase-isomerase, gene queA (ABAYE0531), UniProt B0V628, EC 2.4.99.17
  7-aminomethyl-7-carbaguanosine(34) in tRNA + S-adenosyl-L-methionine = epoxyqueuosine(34) in tRNA + adenine + L-methionine + 2 H(+) [RHEA:32155]
  Location: Cytoplasm
  Evidence for the pathway: by sequence model
Member: NADPH-dependent 7-cyano-7-deazaguanine reductase, gene queF (ABAYE1164), UniProt B0VBC6, EC 1.7.1.13
  7-aminomethyl-7-carbaguanine + 2 NADP(+) = 7-cyano-7-carbaguanine + 2 NADPH + 3 H(+) [RHEA:13409]
  Location: Cytoplasm
  Function: Catalyzes the NADPH-dependent reduction of 7-cyano-7-deazaguanine (preQ0) to 7-aminomethyl-7-deazaguanine (preQ1).
  Evidence for the pathway: by sequence model
Member: Queuine tRNA-ribosyltransferase, gene tgt (ABAYE0528), UniProt B0V625, EC 2.4.2.29
  7-aminomethyl-7-carbaguanine + guanosine(34) in tRNA = 7-aminomethyl-7-carbaguanosine(34) in tRNA + guanine [RHEA:24104]
  Cofactors: Zn(2+)
  Evidence for the pathway: by sequence model
